ODF2: innate immunity interactions
Curated in InnateDB. Organism: Homo sapiens.

- APP interacts with ODF2 (physical association). protein array, PMID 21832049
- ODF2 interacts with ELAVL1 (physical association; ODF2 rna). anti bait coimmunoprecipitation, epithelial cell, cervical cancer cell line, PMID 19322201